Reaction: NAD+ + 20alpha-Hydroxy-4-pregnen-3-one <-> NADH + H+ + Progesterone (SABIO-RK)

Homo sapiens: 3alpha-hydroxysteroid 3-dehydrogenase (EC 1.1.1.357).
  - 20alpha-Hydroxy-4-pregnen-3-one + NAD+ => NADH + H+ + Progesterone; rate law Michaelis-Menten; pH 7, 37 °C; concentration(NAD+) 0.0023 M, kcat 0.00212 ± 5e-05 s^-1, concentration(20alpha-Hydroxy-4-pregnen-3-one) 2e-07 to 6e-05 M, Km(20alpha-Hydroxy-4-pregnen-3-one) 6e-06 ± 5e-07 M, kcat/Km(20alpha-Hydroxy-4-pregnen-3-one) 350 M^-1 s^-1
Homo sapiens: 3(or 17)beta-hydroxysteroid dehydrogenase (EC 1.1.1.51), HSD17B10 (Q99714). Source: Human brain short chain L-3-hydroxyacyl coenzyme A dehydrogenase is a single-domain multifunctional enzyme. Characterization of a novel 17beta-hydroxysteroid dehydrogenase (PMID 10329704).
  - 20alpha-Hydroxy-4-pregnen-3-one + NAD+ => NADH + H+ + Progesterone; tissue brain
  - NADH + Progesterone + H+ => NAD+ + 20alpha-Hydroxy-4-pregnen-3-one; tissue brain
Homo sapiens: estradiol 17beta-dehydrogenase (EC 1.1.1.62).
  - NAD+ + 20alpha-Hydroxy-4-pregnen-3-one => NADH + Progesterone + H+; rate law Michaelis-Menten; recombinant; pH 7.4, 37 °C; Km(20alpha-Hydroxy-4-pregnen-3-one) 7.1e-07 ± 6e-08 M, concentration(unknown compound) 0.001 to 0.01 mg/ml, concentration(20alpha-Hydroxy-4-pregnen-3-one) 1e-07 to 2e-05 M, Vmax/Km(20alpha-Hydroxy-4-pregnen-3-one) 0.1333 l g^-1 s^-1, concentration(NAD+) 0.001 M, Vmax 9.333e-08 ± 3.333e-09 mol s^-1 g^-1
Rattus norvegicus: 3(or 17)beta-hydroxysteroid dehydrogenase (EC 1.1.1.51), Akr1c12 (Q2MHD9). Source: Molecular cloning of a novel type of rat cytoplasmic 17beta-hydroxysteroid dehydrogenase distinct from the type 5 isozyme (PMID 16788056).
  - NAD+ + 20alpha-Hydroxy-4-pregnen-3-one => Progesterone + H+ + NADH; tissue liver; rate law Michaelis-Menten; recombinant; pH 7.4, 25 °C; Km(20alpha-Hydroxy-4-pregnen-3-one) 8.1e-06 M, kcat/Km(20alpha-Hydroxy-4-pregnen-3-one) 6500 M^-1 s^-1, kcat 0.05333 s^-1, concentration(NAD+) 0.001 M